# Neuraminidase (gene NA, UniProt Q2VC95, HMDBP14273)

Organism: Influenza A virus (A/seal/Mass/1/1980(H7N7))
EC: 3.2.1.18
Specific function: Catalyzes the removal of terminal sialic acid residues from viral and cellular glycoconjugates. Cleaves off the terminal sialic acids on the glycosylated HA during virus budding to facilitate virus release. Additionally helps virus spread through the circulation by further removing sialic acids from the cell surface. These cleavages prevent self-aggregation and ensure the efficient spread of the progeny virus from cell to cell. Otherwise, infection would be limited to one round of replication. Described as a receptor-destroying enzyme because it cleaves a terminal sialic acid from the cellular receptors. May facilitate viral invasion of the upper airways by cleaving the sialic acid moieties on the mucin of the airway epithelial cells. Likely to plays a role in the budding process through its association with lipid rafts during intracellular transport. May additionally display a raft-association independent effect on budding. Plays a role in the determination of host range restriction on replication and virulence. Sialidase activity in late endosome/lysosome traffic seems to enhance virus replication.
Domains: Neur (PF00064)

## Gene Ontology
Biological process: carbohydrate metabolic process; viral budding from plasma membrane
Cellular component: virion membrane; integral to membrane; host cell plasma membrane
Molecular function: exo-alpha-(2->8)-sialidase activity; exo-alpha-(2->6)-sialidase activity; exo-alpha-(2->3)-sialidase activity; metal ion binding

## References
PMID 16339318, PMID 16192481, PMID 15567494, PMID 15744059